# Cycloheximide
KEGG compound C06685

Properties
* Formula: C15H23NO4
* Exact mass: 281.1627
* Mol weight: 281.35

Classification
* Compounds with biological roles > Antibiotics > Others > Cycloalkane derivatives
* Pesticides > Obsolete pesticides > Fungicides > Antibiotic fungicides

Comment
* Same as: D03625

Cross-references
* CAS: 66-81-9
* PubChem: 8910
* ChEBI: 27641
* KNApSAcK: C00047211 C00047828
* PDB-CCD: 3HE[PDBj]
* J-GLOBAL: J107.994H
